MNXR198533: Cholest-5-Ene-3Beta, 7Alpha-Diol 3Beta-Dehydrogenase

Reaction: NADH (MNXM10) + 7Alpha,24-Dihydroxycholest-4-En-3-One (MNXM1363730) + H(+) (MNXM1) = (24S)-7alpha-dihydroxycholesterol (MNXM1104855) + NAD(+) (MNXM8)
Mass and charge balanced.
Compounds:
- NADH (MNXM10; chebi:57945), C21H27N7O14P2, charge -2, SMILES NC(=O)C1=CN([C@@H]2O[C@H](COP(=O)([O-])OP(=O)([O-])OC[C@H]3O[C@@H](N4C=NC5=C4N=CN=C5N)[C@H](O)[C@@H]3O)[C@@H](O)[C@H]2O)C=CC1
- 7Alpha,24-Dihydroxycholest-4-En-3-One (MNXM1363730; biggM:M00978), C27H44O3, charge 0, SMILES CC(C)C(O)CC[C@@H](C)C1CCC2C3C(CC[C@@]21C)[C@@]1(C)CCC(=O)C=C1C[C@H]3O
- H(+) (MNXM1; mnx:PROTON), H, charge 1, SMILES [H+]
- (24S)-7alpha-dihydroxycholesterol (MNXM1104855; chebi:37640), C27H46O3, charge 0, SMILES CC(C)[C@@H](O)CC[C@@H](C)[C@H]1CC[C@H]2[C@@H]3[C@H](O)C=C4C[C@@H](O)CC[C@]4(C)[C@H]3CC[C@]12C
- NAD(+) (MNXM8; chebi:57540), C21H26N7O14P2, charge -1, SMILES NC(=O)C1=CC=C[N+]([C@@H]2O[C@H](COP(=O)([O-])OP(=O)([O-])OC[C@H]3O[C@@H](N4C=NC5=C4N=CN=C5N)[C@H](O)[C@@H]3O)[C@@H](O)[C@H]2O)=C1

The same reaction in each source database:
- BiGG HMR_1738 (Cholest-5-Ene-3Beta, 7Alpha-Diol 3Beta-Dehydrogenase): H+ + Nicotinamide adenine dinucleotide - reduced + 7Alpha,24-Dihydroxycholest-4-En-3-One = Nicotinamide adenine dinucleotide + 7-alpha,24(S)-Dihydroxycholesterol
